Organisms with evidence: Escherichia coli CFT073
Source: MetaCyc

Reactions in order:
1. UDP-α-D-glucose + enterobactin => monoglucosyl-enterobactin + UDP + H+ (EC 2.4.1.369)
   enzyme: enterobactin C-glucosyltransferase [Escherichia coli CFT073], encoded by iroB (c1254)
2. UDP-α-D-glucose + monoglucosyl-enterobactin => salmochelin S4 + UDP + H+ (EC 2.4.1.369)
   enzyme: monoglucosyl-enterobactin C-glucosyltransferase [Escherichia coli CFT073], encoded by iroB (c1254)
3. UDP-α-D-glucose + salmochelin S4 => triglucosyl-enterobactin + UDP + H+ (EC 2.4.1.369)
   enzyme: diglucosyl-enterobactin C-glucosyltransferase [Escherichia coli CFT073], encoded by iroB (c1254)

Genes (1): iroB

Pathway name: salmochelin biosynthesis

Identifier: PWY-8023
Pathway class: Siderophore and Metallophore Biosynthesis
Expected taxonomic range: Enterobacterales
